The PaaI Thioesterase (PTE) Family (TC 9.B.371)

Transporter Classification Database family. Class 9: Incompletely Characterized Transport Systems; subclass 9.B: Putative transport proteins. Superfamily: Hydrolase Superfamily. 14 transport systems.

9.B.371.1.1  Putative PaaI family thioesterase of 141 aas and 1 - 3 TM
  Example: PaaI family protein of Ruminiclostridium hungatei
  Protein: WP_080065080.1 - PaaI family thioesterase - Ruminiclostridium hungatei - 2 TMS

9.B.371.1.2  PaaI family thioesterase of 158 aas and 3 TMSs.
  Example: Thioesterase of Streptomyces sp. BPSDS2
  Protein: WP_137231904.1 - PaaI family thioesterase - Streptomyces sp. BPSDS2 - 2 TMS

9.B.371.1.3  Uncharacterized protein of 169 aas and up to 4 TMSs.
  Example: UP of Exophiala aquamarina
  Protein: XP_013259095.1 - hypothetical protein A1O9_06692 - Exophiala aquamarina CBS 119918

9.B.371.1.4  Hotdog fold thioesterase of 134 aas and possibly up to 3 TM
  Example: thioesterase of Flavobacterium magnum
  Protein: WP_108369336.1 - hotdog fold thioesterase - Flavobacterium magnum

9.B.371.1.5  PaaI family thioesterase of 131 aas and possibly 3 TMSs.
  Example: Esterase of Mameliella alba
  Protein: WP_043136389 - WP_043136389.1 PaaI family thioesterase - Mameliella alba

9.B.371.1.6  PaaI family thioesterase of 173 aas and 3 - 5 TMSs.
  Example: PaaI thioesterase of Streptomyces malaysiensis
  Protein: WP_167500488.1 - PaaI family thioesterase - Streptomyces malaysiensis

9.B.371.1.7  Hotdog fold thioesterase of 164 as and 1 TM
  Example: Thioesterase of Qipengyuania sp. GH38
  Protein: WP_221563781.1 - hotdog fold thioesterase - Qipengyuania sp. GH38 - 1 TMS

9.B.371.1.8  YigI of 155 aas and 2 or 3 TMSs, one N-terminal, one central, and possibly one C-terminal. This protein is in the thioesterase family, resembles other members of this family, and may therefore be one.
  Example: YigI of E. coli
  Protein: yigI (P0ADP2) - Medium/long-chain acyl-CoA thioesterase YigI - Escherichia coli (strain K12) - 1 TMS

9.B.371.2.1  Peroxisomal Acyl-CoA thioesterase-12, Acot12 (2-4 putative TMSs)AnimalsAcot12 of Homo sapiens (Q8WYK0)
  Protein: ACOT12 (Q8WYK0) - Acetyl-coenzyme A thioesterase - Homo sapiens (Human) - Cytoplasm
  Structures: 3B7K, 4MOB, 4MOC
  PMIDs: 16951743, 14702039, 15489334
  Pfam: PF03061, PF01852

9.B.371.2.2  Acyl-CoA thioesterase of 342 aa
  Example: Thioesterase of Kocuria palustris
  Protein: WP_144794409.1 - acyl-CoA thioesterase - Kocuria palustris - 1 TMS

9.B.371.2.3  Acyl-coenzyme A thioesterase 9, mitochondrial-like of 592 aas.
  Example: Thioesterase of Quercus suber
  Protein: XP_023908334.1 - acyl-coenzyme A thioesterase 9, mitochondrial-like - Quercus suber

9.B.371.2.4  Acyl-CoA thioesterase of 166 aas.
  Example: Thioesterase of Serpentinicella alkaliphila
  Protein: WP_132849460.1 - acyl-CoA thioesterase - Serpentinicella alkaliphila - 1 TMS

9.B.371.2.5  Acyl-CoA thioesterase of 137 aa
  Example: Thioesterase of Pseudomonas mendocina
  Protein: WP_143505982.1 - acyl-CoA thioesterase - Pseudomonas mendocina - 1 TMS

9.B.371.2.6  Acyl-CoA thioesterase of 145 aa
  Example: Thioesterase of Meiothermus terrae
  Protein: WP_119313807.1 - acyl-CoA thioesterase - Meiothermus terrae - 1 TMS